MIR509-1 (Homo sapiens): relations recorded in Comparative Toxicogenomics Database

MIR509-1 is affected by cadmium atom [PMID 24376830]; sodium arsenite [PMID 34032870].